Reaction catalysed:
- cycloartenol + S-adenosyl-L-methionine = cyclolaudenol + S-adenosyl-L-homocysteine + H(+)
Rhea reactions: cycloartenol + S-adenosyl-L-methionine = cyclolaudenol + S-adenosyl-L-homocysteine + H(+) (RHEA:13137)

This is EC 2.1.1.142, cycloartenol 24-C-methyltransferase.
Other names: sterol C-methyltransferase
Class: Transferases (EC 2.-.-.-) > Transferring one-carbon groups (EC 2.1.-.-) > Methyltransferases (EC 2.1.1.-)
Comments:
- S-Adenosyl-L-methionine methylates the Si face of the 24(25)-double bond with elimination of a hydrogen atom from the pro-Z methyl group at C-25.
